A KEGG ortholog group

[Reactions catalysed]
6-Deoxy-6-sulfo-D-fructose 1-phosphate <=> Glycerone phosphate + (2S)-3-Sulfolactaldehyde (R10760)

[Pathways]
Sulfoquinovose metabolism (map00566)
Metabolic pathways (map01100)

[Modules]
Sulfoquinovose degradation, sulfoglycolytic Embden-Meyerhof pathway, beta-sulfoquinovose => (S)-DHPS (M01049)

[Functional classification]
Enzymes > 4. Lyases > 4.1  Carbon-carbon lyases > 4.1.2  Aldehyde-lyases > 4.1.2.57  this ortholog

This ortholog is sulfofructosephosphate aldolase.
KEGG ortholog K01671
Symbol: yihT
EC: 4.1.2.57

[Genes in model organisms]
Escherichia coli K-12 MG1655: yihT

[Cross-references]
COG: COG3684
GO: 0061595

[References]
Denger K et al. Sulphoglycolysis in Escherichia coli K-12 closes a gap in the biogeochemical sulphur cycle. Nature 507:114-7 (2014) doi:10.1038/nature12947
